PAM
Organism: Homo sapiens
Protein name: Peptidyl-glycine alpha-amidating monooxygenase

Receptors in cell-cell communication lists:
1. DPP4 (Dipeptidyl peptidase 4): listed by Cellinker (via LIANA), LIANA consensus, NicheNet v2
2. FAP (Prolyl endopeptidase FAP): listed by Cellinker (via LIANA), LIANA consensus, NicheNet v2
3. FXYD1 (Phospholemman): listed by NicheNet v2